YBR012W-B (SGD:S000002155)
Organism: Saccharomyces cerevisiae S288C
Type: Gene Ontology causal activity model

Annotated activities:
- YBR012W-B has DNA-directed DNA polymerase activity [PMID 9582191]
- YBR012W-B has RNA binding [PMID 9582191]
- YBR012W-B has RNA nuclease activity [PMID 9582191]
- YBR012W-B has RNA-directed DNA polymerase activity [PMID 9582191]
- YBR012W-B acts in retrotransposition [PMID 9582191]
- YBR012W-B has peptidase activity [PMID 9582191]
- YBR012W-B has zinc ion binding [PMID 30358795]
Other statements:
- YBR012W-B (located in nucleus) [PMID 9448009]
- YBR012W-B (located in retrotransposon nucleocapsid) [PMID 9582191]